CodY - Staphylococcaceae
Staphylococcaceae, RegPrecise 3

Biological process: Amino acid metabolism
Effector: Branched-chain amino acids
Regulator family: CodY
Regulator type: Transcription factor
Regulation mode: repressor
Genomes: Staphylococcus aureus subsp. aureus N315 (151 genes); Staphylococcus epidermidis ATCC 12228 (114 genes); Staphylococcus haemolyticus JCSC1435 (122 genes); Staphylococcus saprophyticus subsp. saprophyticus ATCC 15305 (105 genes); Staphylococcus carnosus subsp. carnosus TM300 (120 genes); Macrococcus caseolyticus JCSC5402 (46 genes); Staphylococcus capitis SK14 (102 genes)
Most common sites: AAAAATCAGAAAATT, AATTTTCTGATTTTT, AATTTTCAGAAAAAT, ATTTGTTAGAAAATT, AATTTTTAGAAAATT, ATATTTCTGAAAATT

Regulated gene orthologs, most conserved first:
- rocC (amino acid permease): 7 of 7 genomes (SA1169, SE1015, SH1574, SSP1433, Sca_0975, MCCL_0990, STACA0001_1576)
- oppB (oligopeptide ABC transporter permease protein OppB): 7 of 7 genomes (SA0845, SE0680, SH1970, SSP1794, Sca_0588, MCCL_0605, STACA0001_0146)
- oppC (oligopeptide ABC transporter permease protein OppC): 7 of 7 genomes (SA0846, SE0681, SH1969, SSP1793, Sca_0589, MCCL_0606, STACA0001_0145)
- mtnE (transaminase MtnE involved in methionine biosynthesis via salvage pathway): 7 of 7 genomes (SA2347, SE2122, SH0492, SSP0294, Sca_0010, MCCL_0180, STACA0001_0934)
- ddh2 (D-lactate dehydrogenase): 7 of 7 genomes (SA2346, SE2121, SH0493, SSP0295, Sca_1975, MCCL_0071, STACA0001_0935)
- ilvE (branched-chain amino acid aminotransferase): 7 of 7 genomes (SA0512, SE0318, SH2449, SSP2163, Sca_0215, MCCL_1855, STACA0001_0476)
- ilvD (dihydroxy-acid dehydratase): 7 of 7 genomes (SA1858, SE1654, SH0980, SSP0825, Sca_1559, MCCL_0860, STACA0001_0526)
- ilvB (acetolactate synthase large subunit): 7 of 7 genomes (SA1859, SE1655, SH0979, SSP0824, Sca_1560, MCCL_0859, STACA0001_0525)
- ilvC (alpha-keto-beta-hydroxylacil reductoisomerase): 7 of 7 genomes (SA1861, SE1657, SH0977, SSP0822, Sca_1562, MCCL_0858, STACA0001_0523)
- ilvA (threonine dehydratase): 7 of 7 genomes (SA1866, SE1662, SH0972, SSP0817, Sca_1567, MCCL_0857, STACA0001_0518)
- comK (competence transcription factor): 7 of 7 genomes (SA0882, SE0731, SH1926, SSP1755, Sca_0642, MCCL_1546, STACA0001_0106)
- tppB (di-tripepride ABC transporter): 7 of 7 genomes (SA0682, SE0509, SH2166, SSP1991, Sca_0374, MCCL_0478, STACA0001_0301)
- SA2357 (putative regulatory protein): 6 of 7 genomes (SA2357, SE2129, SH0484, SSP0292, Sca_2043, STACA0001_0926)
- SA1544 (putative phosphoserine transaminase): 6 of 7 genomes (SA1544, SE1400, SH1201, SSP1040, Sca_1329, STACA0001_0615)
- serA (D-3-phosphoglycerate dehydrogenase): 6 of 7 genomes (SA1545, SE1401, SH1200, SSP1039, Sca_1330, STACA0001_0616)
- SA0883 (hypothetical protein): 6 of 7 genomes (SA0883, SE0729, SH1925, SSP1756, Sca_0643, STACA0001_0107)
- SA0601 (hypothetical protein): 6 of 7 genomes (SA0601, SE0420, SH2248, SSP2074, Sca_0294, STACA0001_0382)
- SA0367 (putative NADPH-flavin oxidoreductase): 6 of 7 genomes (SA0367, SE2355, SH2590, SSP2331, Sca_0041, STACA0001_1449)
- SA0348 (putative transcriptional regulator): 6 of 7 genomes (SA0348, SE2378, SH2634, SSP2412, Sca_0015, STACA0001_1417)
- pycA (pyruvate carboxylase): 6 of 7 genomes (SA0963, SE0813, SH1838, SSP1675, Sca_0740, STACA0001_2249)
- patA (putative aminotransferase A): 6 of 7 genomes (SA0902, SE0747, SH1916, Sca_0656, MCCL_1585, STACA0001_2317)
- opuCA (glycine betaine/carnitine/choline ABC transporter opuCA): 6 of 7 genomes (SA2237, SE2018, SH0606, Sca_1934, MCCL_1461, STACA0001_1036)
- opuCB (glycine betaine/carnitine/choline ABC transporter opuCB): 6 of 7 genomes (SA2236, SE2017, SH0607, Sca_1933, MCCL_1462, STACA0001_1037)
- opuCC (glycine betaine/carnitine/choline ABC transporter opuCC): 6 of 7 genomes (SA2235, SE2016, SH0608, Sca_1932, MCCL_1463, STACA0001_1038)
- opuCD (glycine betaine/carnitine/choline ABC transporter opuCD): 6 of 7 genomes (SA2234, SE2015, SH0609, Sca_1931, MCCL_1464, STACA0001_1039)
- oppD (oligopeptide ABC transporter ATP-binding protein OppD): 6 of 7 genomes (SA0847, SE0682, SH1968, SSP1792, Sca_0590, MCCL_0607)
- oppF (oligopeptide ABC transporter ATP-binding protein OppF): 6 of 7 genomes (SA0848, SE0683, SH1967, SSP1791, Sca_0591, MCCL_0608)
- oppA (oligopeptide ABC transporter OppA oligopeptide-binding protein): 6 of 7 genomes (SA0849, SE0684, SH1966, SSP1790, Sca_0592, MCCL_0609)
- metN (Methionine ABC transporter, ATP-binding protein): 6 of 7 genomes (SA0769, SE0600, SH2047, SSP1866, Sca_0455, STACA0001_0218)
- metP (Methionine ABC transporter, permease protein): 6 of 7 genomes (SA0770, SE0601, SH2046, SSP1865, Sca_0456, STACA0001_0217)
- metQ (Methionine ABC transporter, methionine-binding lipoprotein): 6 of 7 genomes (SA0771, SE0602, SH2045, SSP1864, Sca_0457, STACA0001_0216)
- metC (cystathionine beta-lyase): 6 of 7 genomes (SA0346, SE2380, SH2636, SSP2414, Sca_0014, STACA0001_1415)
- metF (5,10-methylenetetrahydrofolate reductase protein): 6 of 7 genomes (SA0345, SE2381, SH2637, SSP2415, Sca_0013, STACA0001_1414)
- metE (5-methyltetrahydropteroyltriglutamate-homocysteine methyltransferase): 6 of 7 genomes (SA0344, SE2382, SH2638, SSP2416, Sca_0012, STACA0001_1413)
- mdh (hypothetical metal-dependent hydrolase): 6 of 7 genomes (SA0343, SE2383, SH2639, SSP2417, Sca_0011, STACA0001_1412)
- asd (aspartate semialdehyde dehydrogenase): 6 of 7 genomes (SA1226, SE1074, SH1517, SSP1356, Sca_1038, STACA0001_1640)
- dapA (dihydrodipicolinate synthase): 6 of 7 genomes (SA1227, SE1075, SH1516, SSP1355, Sca_1039, STACA0001_1641)
- dapB (dihydrodipicolinate reductase): 6 of 7 genomes (SA1228, SE1076, SH1515, SSP1354, Sca_1040, STACA0001_1642)
- dapD (tetrahydrodipicolinate acetyltransferase): 6 of 7 genomes (SA1229, SE1077, SH1514, SSP1353, Sca_1041, STACA0001_1643)
- katA (catalase): 6 of 7 genomes (SA1170, SE1016, SH1573, SSP1432, Sca_2336, STACA0001_1577)
- ilvH (acetolactate synthase small subunit): 6 of 7 genomes (SA1860, SE1656, SH0978, SSP0823, Sca_1561, STACA0001_0524)
- leuA (2-isopropylmalate synthase): 6 of 7 genomes (SA1862, SE1658, SH0976, SSP0821, Sca_1563, STACA0001_0522)
- leuB (3-isopropylmalate dehydrogenase): 6 of 7 genomes (SA1863, SE1659, SH0975, SSP0820, Sca_1564, STACA0001_0521)
- leuC (isopropylmalate isomerase large subunit): 6 of 7 genomes (SA1864, SE1660, SH0974, SSP0819, Sca_1565, STACA0001_0520)
- leuD (3-isopropylmalate dehydratase small subunit): 6 of 7 genomes (SA1865, SE1661, SH0973, SSP0818, Sca_1566, STACA0001_0519)
- hom (homoserine dehydrogenase): 6 of 7 genomes (SA1164, SE1009, SH1579, SSP1438, Sca_0970, STACA0001_1571)
- thrC (threonine synthase): 6 of 7 genomes (SA1165, SE1010, SH1578, SSP1437, Sca_0971, STACA0001_1572)
- thrB (homoserine kinase): 6 of 7 genomes (SA1166, SE1011, SH1577, SSP1436, Sca_0972, STACA0001_1573)
- SA1167 (putative hydrolase of the HAD superfamily): 6 of 7 genomes (SA1167, SE1012, SH1576, SSP1435, Sca_0973, STACA0001_1574)
- gltC (transcription activator of glutamate synthase operon): 6 of 7 genomes (SA0429, SE2313, SH2541, SSP2285, Sca_0104, STACA0001_1493)
- gltB (glutamate synthase large subunit): 6 of 7 genomes (SA0430, SE2312, SH2540, SSP2284, Sca_0105, STACA0001_1494)
- gltD (NADPH-dependent glutamate synthase beta subunit): 6 of 7 genomes (SA0431, SE2311, SH2539, SSP2283, Sca_0106, STACA0001_1495)
- gabT (4-aminobutyrate aminotransferase): 6 of 7 genomes (SA2397, SE2148, SH0459, SSP0353, Sca_0283, STACA0001_0892)
- artQ (Arginine ABC transport system ArtQ): 6 of 7 genomes (SA1675, SH1104, SSP0936, Sca_1432, MCCL_1584, STACA0001_0720)
- artM (Arginine ABC transport system ATP-binding protein ArtM): 6 of 7 genomes (SA1674, SH1105, SSP0938, Sca_1431, MCCL_1583, STACA0001_0719)
- acuA (hypothetical protein): 6 of 7 genomes (SA1555, SH1188, SSP1029, Sca_1339, MCCL_1410, STACA0001_0627)
- acuC (acetoin utilization protein): 6 of 7 genomes (SA1556, SH1187, SSP1028, Sca_1340, MCCL_1412, STACA0001_0628)
- acsA (acetyl-CoA synthetase): 6 of 7 genomes (SA1554, SH1189, SSP1030, Sca_1338, MCCL_1409, STACA0001_0626)
- thrA (aspartokinase III): 6 of 7 genomes (SA1163, SE1008, SH1580, SSP1439, Sca_0969, STACA0001_1570)
- braB (branched-chain amino acid transport system): 6 of 7 genomes (SE1090, SH1502, SSP1343, Sca_1051, MCCL_1059, STACA0001_1652)
- SA2261 (putative p-aminobenzoyl-glutamate transporter): 5 of 7 genomes (SA2261, SH0589, SSP0435, Sca_2265, STACA0001_1021)
- SA2260 (putative short chain dehydrogenase): 5 of 7 genomes (SA2260, SE2032, SH0590, SSP0436, STACA0001_1022)
- SA2109 (probable amino-acid or metabolite transporter): 5 of 7 genomes (SA2109, SE1892, SSP0591, Sca_1812, STACA0001_1171)
- SA1364 (putative sulfurtransferase): 5 of 7 genomes (SA1364, SE1218, SH1382, SSP1221, STACA0001_1771)
- SA1363 (Lipoate-protein ligase A): 5 of 7 genomes (SA1363, SE1217, SH1383, SSP1222, STACA0001_1770)
- metI (cystathionine gamma-synthase): 5 of 7 genomes (SA0347, SE2379, SH2635, SSP2413, STACA0001_1416)
- ykuR (hippurate hydrolase): 5 of 7 genomes (SA1230, SE1078, SH1513, Sca_1042, STACA0001_1644)
- dapX (hypothetical protein): 5 of 7 genomes (SA1231, SE1079, SH1512, Sca_1043, STACA0001_1645)
- lysA (diaminopimelate decarboxylase): 5 of 7 genomes (SA1232, SE1080, SH1511, Sca_1044, STACA0001_1646)
- hmrA (N-acyl-L-amino acid amidohydrolase): 5 of 7 genomes (SA1935, SE1731, SH0902, SSP0752, STACA0001_0837)
- SA1934 (hypothetical protein): 5 of 7 genomes (SA1934, SE1730, SH0903, SSP0753, STACA0001_0836)
- glnR (HTH-type transcriptional regulator GlnR): 5 of 7 genomes (SA1149, SE0986, SSP1452, Sca_0958, STACA0001_1553)
- glnA (glutamine synthetase): 5 of 7 genomes (SA1150, SE0987, SSP1451, Sca_0957, STACA0001_1554)
- capA (capsular polysaccharide synthesis enzyme Cap5A): 5 of 7 genomes (SA0144, SH0388, SSP0060, Sca_2357, MCCL_0668)
- capB (capsular polysaccharide synthesis enzyme Cap5B): 5 of 7 genomes (SA0145, SH0389, SSP0061, Sca_2356, MCCL_0669)
- capD (capsular polysaccharide synthesis enzyme Cap5D): 5 of 7 genomes (SA0147, SH0391, SSP0063, Sca_2354, MCCL_0670)
- brnQ1 (branched-chain amino acid transport system): 5 of 7 genomes (SA0180, SE0217, SH0145, MCCL_0050, STACA0001_0024)
- argG (argininosuccinate synthase): 5 of 7 genomes (SA0822, SE0657, SH1989, Sca_0569, STACA0001_0165)
- argH (argininosuccinate lyase): 5 of 7 genomes (SA0821, SE0656, SH1990, Sca_0568, STACA0001_0166)
- aapA (D-serine/D-alanine/glycine transporter): 5 of 7 genomes (SA2226, SE2004, SH0623, Sca_1918, STACA0001_1050)
- tyrA (prephenate dehydrogenase): 5 of 7 genomes (SA1197, SE1047, SH1544, SSP1387, STACA0001_1611)
- trpE (anthranilate synthase component I): 5 of 7 genomes (SA1199, SE1048, SH1542, Sca_1012, STACA0001_1613)
- trpG (anthranilate synthase component II): 5 of 7 genomes (SA1200, SE1049, SH1541, Sca_1013, STACA0001_1614)
- trpD (anthranilate phosphoribosyltransferase): 5 of 7 genomes (SA1201, SE1050, SH1540, Sca_1014, STACA0001_1615)
- trpC (indole-3-glycerol phosphate synthase): 5 of 7 genomes (SA1202, SE1051, SH1539, Sca_1015, STACA0001_1616)
- trpF (phosphoriborylanthranilate isomerase): 5 of 7 genomes (SA1203, SE1052, SH1538, Sca_1016, STACA0001_1617)
- trpB (tryptophan synthase beta subunit): 5 of 7 genomes (SA1204, SE1053, SH1537, Sca_1017, STACA0001_1618)
- trpA (tryptophan synthase alpha subunit): 5 of 7 genomes (SA1205, SE1054, SH1536, Sca_1018, STACA0001_1619)
- sodA (superoxide dismutase SodA): 5 of 7 genomes (SA1382, SE1240, SH1363, SSP1203, STACA0001_1791)
- SA2396 (putative amino acid transporter): 5 of 7 genomes (SA2396, SE2147, SH0460, SSP0274, STACA0001_0893)
- cysH (3'-phosphoadenosine 5'-phosphosulfate sulfotransferase): 5 of 7 genomes (SE2181, SH0413, SSP2409, Sca_0058, STACA0001_1812)
- SA0626 (hypothetical protein): 4 of 7 genomes (SA0626, SH2222, SSP2051, STACA0001_0358)
- metX (homoserine-o-acetyltransferase): 4 of 7 genomes (SA0011, SE0011, SSP0012, STACA0001_1363)
- hisZ (ATP phosphoribosyltransferase regulatory subunit): 4 of 7 genomes (SA2472, SE0270, SSP0431, Sca_0637)
- hisG (ATP phosphoribosyltransferase): 4 of 7 genomes (SA2471, SE0271, SSP0430, Sca_0636)
- hisD (histidinol dehydrogenase): 4 of 7 genomes (SA2470, SE0272, SSP0429, Sca_0635)
- hisB (imidazoleglycerol-phosphate dehydratase): 4 of 7 genomes (SA2468, SE0273, SSP0427, Sca_0633)
- hisH (imidazole glycerol phosphate synthase glutamine amidotransferase subunit): 4 of 7 genomes (SA2467, SE0274, SSP0426, Sca_0632)
- hisA (phosphoribosylformimino-5-aminoimidazole carboxamide ribotide isomerase): 4 of 7 genomes (SA2466, SE0275, SSP0425, Sca_0631)
- hisF (imidazoleglycerol-phosphate synthase): 4 of 7 genomes (SA2465, SE0276, SSP0424, Sca_0630)
- hisI (histidine biosynthesis bifunctional protein HisIE): 4 of 7 genomes (SA2464, SE0277, SSP0423, Sca_0629)
- capC (capsular polysaccharide synthesis enzyme Cap8C): 4 of 7 genomes (SA0146, SH0390, SSP0062, Sca_2355)
- aur (zinc metalloproteinase aureolysin): 4 of 7 genomes (SA2430, SE2219, SSP1542, STACA0001_1850)
- aroC (chorismate synthase): 4 of 7 genomes (SA1299, SE1155, SH1446, SSP1278)
- aroB (3-dehydroquinate synthase): 4 of 7 genomes (SA1298, SE1154, SH1447, SSP1279)
- aroA (3-phosphoshikimate 1-carboxyvinyltransferase): 4 of 7 genomes (SA1297, SE1153, SH1448, SSP1280)
- SA1296 (hypothetical protein): 4 of 7 genomes (SA1296, SE1152, SH1449, SSP1281)
- SA1295 (hypothetical protein): 4 of 7 genomes (SA1295, SE1151, SH1450, SSP1282)
- SA1294 (hypothetical protein): 4 of 7 genomes (SA1294, SE1150, SH1451, SSP1283)
- SA1293 (hypothetical protein): 4 of 7 genomes (SA1293, SE1148, SH1452, SSP1284)
- SA2398 (hypothetical protein): 4 of 7 genomes (SA2398, SE2150, SH0457, STACA0001_0891)
- ltaE (low specificity L-threonine aldolase): 4 of 7 genomes (SE0995, SH1592, Sca_1514, STACA0001_1558)
- SE2356 (2-oxo-hepta-3-ene-1,7-dioate hydratase): 4 of 7 genomes (SE2356, SH2591, Sca_0040, STACA0001_1448)
- SE0357 (hypothetical protein): 4 of 7 genomes (SE0357, SH2406, Sca_0240, STACA0001_0445)
- SE0356 (hypothetical protein): 4 of 7 genomes (SE0356, SH2407, Sca_0239, STACA0001_0446)
- SA2233 (integral membrane efflux protein): 3 of 7 genomes (SA2233, SE2010, STACA0001_1042)
- lysE (lysine exporter protein): 3 of 7 genomes (SA0753, SH2058, STACA0001_0229)
- hisC (histidinol-phosphate aminotransferase): 3 of 7 genomes (SA2469, SSP0428, Sca_0634)
- capF (capsular polysaccharide synthesis enzyme Cap5F): 3 of 7 genomes (SA0149, SH0393, MCCL_0671)
- capH (capsular polysaccharide synthesis enzyme Cap5H): 3 of 7 genomes (SA0151, SH0395, MCCL_0673)
- capI (capsular polysaccharide synthesis enzyme Cap5I): 3 of 7 genomes (SA0152, SH0396, Sca_2349)
- capM (capsular polysaccharide synthesis enzyme Cap5M): 3 of 7 genomes (SA0156, Sca_2344, MCCL_0678)
- capO (capsular polysaccharide synthesis enzyme Cap8O): 3 of 7 genomes (SA0158, Sca_2348, MCCL_0675)
- brnQ2 (branched-chain amino acid transport system): 3 of 7 genomes (SA0294, SSP2299, Sca_0418)
- tcyP (L-cystine uptake protein tcyP): 3 of 7 genomes (SA0368, SSP2329, STACA0001_1450)
- SAS040 (conserved hypothetical protein): 3 of 7 genomes (SE0996, SH1591, STACA0001_1559)
- SA1155 (putative cardiolipin synthetase): 3 of 7 genomes (SE0997, SH1590, STACA0001_1560)
- lysC (aspartokinase II): 3 of 7 genomes (SH1518, SSP1357, Sca_1037)
- cysD (O-acetylhomoserine sulfhydrylase): 3 of 7 genomes (SH0593, SSP0251, MCCL_0060)
- SA2002 (hypothetical regulator): 2 of 7 genomes (SA2002, SH0156)
- SA0871 (sodium-alanine symporter homolog): 2 of 7 genomes (SA0871, MCCL_0082)
- SA0165 (hypothetical protein): 2 of 7 genomes (SA0165, SSP0460)
- icaA (intercellular adhesion protein A): 2 of 7 genomes (SA2459, STACA0001_0088)
- icaD (intercellular adhesion protein D): 2 of 7 genomes (SA2460, STACA0001_0087)
- icaB (intercellular adhesion protein B): 2 of 7 genomes (SA2461, STACA0001_0086)
- icaC (intercellular adhesion protein C): 2 of 7 genomes (SA2462, STACA0001_0085)
- capE (capsular polysaccharide synthesis enzyme Cap8E): 2 of 7 genomes (SA0148, SH0392)
- capG (capsular polysaccharide synthesis enzyme Cap5G): 2 of 7 genomes (SA0150, SH0394)
- capJ (capsular polysaccharide synthesis enzyme Cap5J): 2 of 7 genomes (SA0153, SH0397)
- capK (capsular polysaccharide synthesis enzyme Cap5K): 2 of 7 genomes (SA0154, SH0398)
- capL (capsular polysaccharide synthesis enzyme Cap5L): 2 of 7 genomes (SA0155, SH0399)
- capN (capsular polysaccharide synthesis enzyme Cap5N): 2 of 7 genomes (SA0157, MCCL_0674)
- butA (acetoin reductase): 2 of 7 genomes (SA0122, Sca_0065)
- appA (oligopeptide transport system oligopeptide-binding protein AppA): 2 of 7 genomes (SA0850, Sca_0936)
- appD (oligopeptide transport system ATP-binding protein AppD): 2 of 7 genomes (SA0851, Sca_0937)
- appF (oligopeptide transport system ATP-binding protein AppF): 2 of 7 genomes (SA0852, Sca_0938)
- appB (oligopeptide transport system permease protein AppB): 2 of 7 genomes (SA0853, Sca_0939)
- appC (oligopeptide transport system permease protein AppC): 2 of 7 genomes (SA0854, Sca_0940)
- agrB (accessory gene regulator B): 2 of 7 genomes (SA1842, SH0996)
- agrD (accessory gene regulator D): 2 of 7 genomes (SAS066, SH0995)
- agrC (accessory gene regulator C): 2 of 7 genomes (SA1843, SH0994)
- agrA (accessory gene regulator A): 2 of 7 genomes (SA1844, SH0993)
- acp (Sodium/proton-dependent alanine carrier protein): 2 of 7 genomes (SA0871, MCCL_0082)
- yocS (Uncharacterized sodium-dependent transporter yocS): 2 of 7 genomes (SA2112, SSP0585)
- metT (methionine transporter MetT): 2 of 7 genomes (SE1902, SH0729)
- SE0226 (putative esterase): 2 of 7 genomes (SE0226, Sca_1930)
- yxjH (putative methionine synthase II): 2 of 7 genomes (SH2223, SSP2052)
- fmdA (putative formamidase): 2 of 7 genomes (Sca_2142, MCCL_1483)
- Sca_1748 (hypothetical protein): 2 of 7 genomes (Sca_1748, MCCL_1696)
- Sca_1747 (hypothetical protein): 2 of 7 genomes (Sca_1747, MCCL_1697)
- nrgA (ammonium transporter): 1 of 7 genomes (SA1848)
- hlb (truncated beta-hemolysin): 1 of 7 genomes (SA1752)
- capP (capsular polysaccharide synthesis enzyme Cap5P): 1 of 7 genomes (SA0159)
- tcdB (threonine dehydratase): 1 of 7 genomes (SA1271)
- SA1270 (amino acid permease homolog): 1 of 7 genomes (SA1270)
- sodM (superoxide dismutase SodM): 1 of 7 genomes (SA0128)
- hmrA/SA1934 (N-acyl-L-amino acid amidohydrolase / hypothetical protein): 1 of 7 genomes (Sca_1636)
- Sca_1398 (hypothetical protein): 1 of 7 genomes (Sca_1398)
- Sca_0238 (hypothetical protein): 1 of 7 genomes (Sca_0238)
- metA (homoserine O-succinyltransferase): 1 of 7 genomes (MCCL_0059)
